MNXR192557: Aspartate Transaminase

Reaction: aspartic acid (MNXM1364495) + 2-oxoglutarate (MNXM1368744) = H(+) (MNXM1) + oxaloacetate (MNXM46) + L-glutamate (MNXM741173)
Mass and charge balanced.
EC numbers: 2.6.1.1 (aspartate transaminase)

The same reaction in each source database:
- ModelSEED rxn33948 (Aspartate Transaminase; JM_Cre_272): L-Glutamate + Oxaloacetate = 2-Oxoglutarate + Aspartate
- ModelSEED rxn33949 (Aspartate Transaminase; JM_Cre_274): L-Glutamate + Oxaloacetate = 2-Oxoglutarate + Aspartate
